# Acbd5, acyl-Coenzyme A binding domain containing 5 (Mus musculus)

Lipid-related gene in the LIPID MAPS Proteome Database (LMP006562). Gene ID 74159. UniProt Q5XG73.

Synonyms: 1300014E15Rik
Map Location: 2 A3 2
Function: Binds medium- and long-chain acyl-CoA esters.
Similarity: Contains ACB (acyl-CoA-binding) domain.
GO function: fatty-acyl-CoA binding (IEA); lipid binding (IEA)
GO process: transport (IEA)
Domains: Acyl-CoA-binding protein, ACBP; Acyl-CoA-binding protein, ACBP, conserved site; FERM/acyl-CoA-binding protein, 3-helical bundle; Membrane-associated diazepam binding inhibitor